2-Hydroxyglutarate (cpd01709) in ModelSEED biochemistry

formula C5H6O5, charge -2, mass 146.0; SMILES O=C([O-])CCC(O)C(=O)[O-]; InChIKey HWXBTNAVRSUOJR-UHFFFAOYSA-L

Synonyms: 2-hydroxypentanedioate; alpha-Hydroxyglutarate

KEGG C02630; ChEBI 11596

Formed in:
- H2O + a-hydroxyglutaric acid-g-lactone => H+ + 2-Hydroxyglutarate (rxn50501)
Consumed in:
- CoA + H+ + 2-Hydroxyglutarate <=> H2O + Glyoxalate + Propionyl-CoA (rxn00680, EC 2.3.3.11)
- 2-Hydroxyglutarate => Glyoxalate + Propionyl-CoA (rxn00681)
- FAD + 2-Hydroxyglutarate <=> 2-Oxoglutarate + FADH2 (rxn02519, EC 1.1.99.2)
- Acetyl-CoA + 2-Hydroxyglutarate <=> Acetate + 2-Hydroxyglutaryl-CoA (rxn02810, EC 2.8.3.12)
- NAD + 2-Hydroxyglutarate <=> NADH + 2-Oxoglutarate + H+ (rxn11732, EC 1.1.1.95)
- NADP + 2-Hydroxyglutarate <=> NADPH + 2-Oxoglutarate + H+ (rxn53297)